Peptidoglycan recycling in Rhizobium rhizogenes (strain K84 / ATCC BAA-868) (Agrobacterium radiobacter)

Class: Cell wall biogenesis

Member: Anhydro-N-acetylmuramic acid kinase, gene anmK (Arad_8943), UniProt B9JJK5, EC 2.7.1.170
  1,6-anhydro-N-acetyl-beta-muramate + ATP + H2O = N-acetyl-D-muramate 6-phosphate + ADP + H(+) [RHEA:24952]
  Evidence for the pathway: by sequence model
Member: N-acetylmuramic acid 6-phosphate etherase, gene murQ (Arad_8937), UniProt B9JJJ9, EC 4.2.1.126
  N-acetyl-D-muramate 6-phosphate + H2O = N-acetyl-D-glucosamine 6-phosphate + (R)-lactate [RHEA:26410]
  Function: Specifically catalyzes the cleavage of the D-lactyl ether substituent of MurNAc 6-phosphate, producing GlcNAc 6-phosphate and D-lactate. Together with AnmK, is also required for the utilization of anhydro-N-acetylmuramic acid (anhMurNAc) either imported from the medium or derived from its own cell wall murein, and thus plays a role in cell wall recycling.
  Evidence for the pathway: by sequence model
